# ERN1
Type: protein
Organism: Homo sapiens
Identifier: O75460
Protein name: Serine/threonine-protein kinase/endoribonuclease IRE1

Targets:
ERN1 up-regulates JUN (indirect). PMID 18065414
ERN1 down-regulates the activity of JNK (protein family) (indirect). PMID 31226023
ERN1 up-regulates the activity of TRAF2 by binding. PMID 18519638
ERN1 up-regulates the activity of ERN1 by phosphorylation at Tyr628. PMID 25968568
ERN1 up-regulates the activity of XBP1 by phosphorylation. PMID 36001995
ERN1 increases the expression of XBP1 by post transcriptional regulation. PMID 31226023
ERN1 increases the expression of OS9 by transcriptional regulation (indirect). PMID 18417469